Caption: Biosynthetic pathway for BSH compared with MSH. BSH biosynthesis requires three enzymes that sequentially couple GlcNAc to malic acid (BshA), deacetylate the GlcNAc-Mal intermediate to generate GlcN-Mal (BshB), and couple Cys to generate BSH (BshC). In B. subtilis, two genes (bshB1 and bshB2) encode enzymes with BshB activity. MSH biosynthesis (bottom) follows a parallel logic, with two additional steps: a dephosphorylation (catalyzed by MshA2) after the initial coupling, and a final acetylation of the Cys amino group (MshD).
Paper: Bacillithiol, a New Player in Bacterial Redox Homeostasis. John D. Helmann. Antioxid Redox Signal. 2011 Jul 1;15(1):123-133. PMC3110096, F3
Pathway figure: Biosynthetic pathway for BSH compared with MSH
